YGL082W (SGD:S000003050)
GO-CAM causal activity model. Organism: Saccharomyces cerevisiae S288C.

Annotated activities:
- MIY3 has no recorded molecular function [GO_REF:0000015]
- MIY3 has no recorded biological process [GO_REF:0000015]
Other statements:
- MIY3 (active in plasma membrane) [PMID 39798877]
- MIY3 (located in cell periphery) [PMID 26928762]
- MIY3 (located in cytoplasm) [PMID 14562095]
- MIY3 (located in nucleus) [PMID 14562095]
- MIY3 (located in plasma membrane) [PMID 16622836]